myricitrin
Mus musculus, Comparative Toxicogenomics Database, MeSH C008577

Interactions in context:
- myricitrin inhibits the reaction [Carbon Tetrachloride results in increased expression of ACTA2 protein] (PMID 25656916)
- myricitrin inhibits the reaction [Hydrogen Peroxide results in decreased expression of ALPL mRNA] (PMID 25130202)
- myricitrin inhibits the reaction [APOE gene mutant form results in decreased activity of CAT protein] (PMID 23639522)
- myricitrin inhibits the reaction [APOE gene mutant form results in increased activity of CASP3 protein] (PMID 23639522)
- myricitrin inhibits the reaction [APOE gene mutant form results in increased expression of CCL2 protein] (PMID 23639522)
- myricitrin inhibits the reaction [APOE gene mutant form results in increased expression of CRP protein] (PMID 23639522)
- myricitrin inhibits the reaction [APOE gene mutant form results in increased expression of ICAM1 protein] (PMID 23639522)
- myricitrin inhibits the reaction [Hydrogen Peroxide results in decreased expression of BGLAP mRNA] (PMID 25130202)
- myricitrin inhibits the reaction [Hydrogen Peroxide results in decreased expression of COL1A1 mRNA] (PMID 25130202)
- myricitrin inhibits the reaction [Carbon Tetrachloride results in decreased expression of CYP2E1 protein] (PMID 25656916)
- myricitrin inhibits the reaction [Carbon Tetrachloride results in increased activity of GPT protein] (PMID 25656916)
- myricitrin inhibits the reaction [Hydrogen Peroxide results in increased expression of IL6 protein] (PMID 25130202)
- myricitrin promotes the reaction [Carbon Tetrachloride results in increased expression of PCNA protein] (PMID 25656916)
- myricitrin inhibits the reaction [Carbon Tetrachloride results in increased expression of PTGS2 protein] (PMID 25656916)
- myricitrin inhibits the reaction [Carbon Tetrachloride results in increased expression of TGFB1 protein] (PMID 25656916)
- myricitrin inhibits the reaction [Carbon Tetrachloride results in increased expression of TNF protein] (PMID 25656916)
- myricitrin inhibits the reaction [Hydrogen Peroxide results in increased expression of TNFSF11 protein] (PMID 25130202)

Effects on cell and tissue processes:
- myricitrin inhibits the reaction [1-Methyl-4-phenylpyridinium results in increased cell death], in Substantia Nigra, Cell Line (PMID 25623535)
- PARK7 protein affects the reaction [myricitrin inhibits the reaction [1-Methyl-4-phenylpyridinium results in increased cell death]], in Substantia Nigra, Cell Line (PMID 25623535)
- myricitrin inhibits the reaction [Hydrogen Peroxide results in decreased cell population proliferation], in Osteoblasts, Cell Line (PMID 25130202)
- myricitrin inhibits the reaction [Carbon Tetrachloride results in decreased glutathione biosynthetic process], in Liver (PMID 25656916)
- myricitrin inhibits the reaction [Carbon Tetrachloride results in increased lipid catabolic process], in Liver (PMID 25656916)
- myricitrin inhibits the reaction [Hydrogen Peroxide results in increased reactive oxygen species metabolic process], in Osteoblasts, Cell Line (PMID 25130202)
